Diagrammatic sketch summary of the signaling pathway of M.tb-induced CTGF expression
Mycobacterium tuberculosis induces connective tissue growth factor expression through the TLR2-JNK–AP-1 pathway in human lung fibroblasts. Hong-Sheng Lee, et al. FASEB J. 2019 Nov;33(11):12554-12564. PMC6902670, F10

Diagrammatic sketch summary of the signaling pathway of M.tb-induced CTGF expression. M.tb induced the activation of the TLR2-JNK–c-Jun–AP-1 cascade, which resulted in an increased CTGF expression and ECM production in human lung fibroblasts.

Possible Homo sapiens genes, matched automatically to the figure's text: NCAPG2, TLR1, TLR3, TLR4, TLR5, TLR6, TLR8, TLR9, TLR2, TLR7, TLR10, MAPK8, MAPK9, MAPK10, JUN
